MNXR186781: reaction in the MetaNetX namespace

Reaction: a 17alpha-hydroxy-C21-steroid (MNXM114610) + Flavin (MNXM729101) + H2O (WATER) = a C21-steroid (MNXM726052) + Reduced flavin (MNXM728242) + O2 (MNXM735438)
Not balanced or not checked.
Compounds:
- a 17alpha-hydroxy-C21-steroid (MNXM114610; metacycM:17a-hydroxy-C21-steroids), C21H33O2*, charge 0, SMILES [*]C1CCC2(C)C(CCC3C2CCC2(C)C3CCC2(O)C(C)=O)C1
- Flavin (MNXM729101; seedM:cpd11630), C12H9N4O2*, charge 0, SMILES [*]N1C2=CC(C)=C(C)C=C2N=C2C(=O)NC(=O)N=C21
- H2O (WATER; mnx:WATER), H2O, charge 0, SMILES [H]O[H]
- a C21-steroid (MNXM726052; metacycM:C21-Steroids), C21H33O*, charge 0, SMILES [*]C1CCC2(C)C(CCC3C2CCC2(C)C(C(C)=O)CCC32)C1
- Reduced flavin (MNXM728242; seedM:cpd21035), C12H11N4O2*, charge 0, SMILES [*]N1C2=CC(C)=C(C)C=C2NC2C(=O)NC(=O)N=C21
- O2 (MNXM735438; chebi:15379), O2, charge 0, SMILES O=O

The same reaction in each source database:
- ModelSEED rxn46278: O2 + Reduced flavin + C21-Steroids = H2O + H+ + Flavin + 17a-hydroxy-C21-steroids
